A lipid-related gene of Macaca mulatta (LIPID MAPS Proteome Database).

Name of this entry: PIGB, phosphatidylinositol glycan anchor biosynthesis, class B (Macaca mulatta).